Ortholog: MFS transporter, DHA1 family, multidrug resistance protein
KEGG ortholog K19578
Symbol: bmr

## Functional classification
- KEGG Orthology (KO) > Brite Hierarchies > Protein families: signaling and cellular processes > Transporters
- Transporters > Major facilitator superfamily (MFS) > Drug transporters > Drug:H+ antiporter-1 (12 spanner) (DHA1) family

## Genes in model organisms
- Bacillus subtilis subsp. subtilis 168: bmr

## Cross-references
- COG: COG2270
- TC: 2.A.1.2.70

## References
- Neyfakh AA et al. Efflux-mediated multidrug resistance in Bacillus subtilis: similarities and dissimilarities with the mammalian system. Proc Natl Acad Sci U S A 88:4781-5 (1991) PMID:1675788
